Automatic matches of the figure's words to Homo sapiens gene names (unchecked): JAK3, AHR, GC
Automatic matches of the figure's words to Mus musculus gene names (unchecked): Jak3, Ahr, Gc

Caption: Role of amino acids and amino-acid catabolizing enzymes in T-cell activation. Uptake of amino acids via cell surface transporters (CAT and the light subunits of LAT) is increased upon T cell activation. The intake of amino acid leads to the activation of the mammalian target of rapamycin complex 1 (mTORC1) pathway which controls protein synthesis and the reprogramming of T cell metabolism necessary for the full expression of the activation program. Amino acids are also required for protein synthesis, for the control of the redox balance (through glutathione tripeptide [GSH]) synthesis from cysteine and for epigenetic modifications of histones and ADN (through S-adenosylhomocysteine production from methionine). Amino acid catabolizing enzymes interfere with TCR signaling by starving T cells of amino acids and through the production of several bioactive metabolites (NO, kynurenine [Kyn], H2O2, etc.) acting at specific steps. Amino-acid catabolizing enzymes may also interfere with T-cell activation by degrading precursors of monoamines with costimulatory functions, such as serotonin (5-HT) and dopamine. Some of these effects are listed in the yellow and green boxes. For more detailed description of the action of amino-acids and their derivatives on TCR signaling, see . The general effect of amino-acid catabolizing enzymes results in blockade of T-cell proliferation and function.
Paper: Control of T-Cell Activation and Signaling by Amino-Acid Catabolizing Enzymes. Flavia Castellano, et al. Front Cell Dev Biol. 2020;8:613416. PMC7773816, F1
Pathway figure: Role of amino acids and amino-acid catabolizing enzymes in T-cell activation
